dehydroacetic acid
Rattus norvegicus, Comparative Toxicogenomics Database, MeSH C027493

Dehydroacetic acid results in decreased expression of protein:
- Vkorc1, Vkorc1l1 (PMID 36403723)
- Gpt (PMID 17941040)

Dehydroacetic acid results in increased phosphorylation of protein:
- Mapk1, Mapk3 (PMID 38103582)

Dehydroacetic acid results in increased expression of protein:
- Alb (PMID 17941040)

Dehydroacetic acid results in decreased activity of protein:
- Vkorc1 (PMID 17941040)

Interactions in context:
- dehydroacetic acid results in decreased expression of and results in decreased secretion of F9 protein (PMID 36403723)
- VKORC1L1 protein inhibits the reaction [dehydroacetic acid results in decreased secretion of F9 protein] (PMID 36403723)
- VKORC1 protein inhibits the reaction [dehydroacetic acid results in decreased secretion of F9 protein] (PMID 36403723)
- FR 180204 inhibits the reaction [dehydroacetic acid results in increased phosphorylation of MAPK1 protein] (PMID 38103582)
- Sirolimus inhibits the reaction [dehydroacetic acid results in increased phosphorylation of MAPK1 protein] (PMID 38103582)
- FR 180204 inhibits the reaction [dehydroacetic acid results in increased phosphorylation of MAPK3 protein] (PMID 38103582)
- Sirolimus inhibits the reaction [dehydroacetic acid results in increased phosphorylation of MAPK3 protein] (PMID 38103582)
- dehydroacetic acid results in increased expression of and results in increased phosphorylation of MTOR protein (PMID 38103582)
- Sirolimus inhibits the reaction [dehydroacetic acid results in increased expression of and results in increased phosphorylation of MTOR protein] (PMID 38103582)
- FR 180204 inhibits the reaction [dehydroacetic acid results in decreased expression of VKORC1 protein] (PMID 38103582)
- FR 180204 inhibits the reaction [dehydroacetic acid results in decreased expression of VKORC1L1 protein] (PMID 38103582)

Effects on cell and tissue processes:
- dehydroacetic acid affects regulation of coagulation, in Blood (PMID 17941040)
- Vitamin K 2 inhibits the reaction [dehydroacetic acid affects regulation of coagulation], in Blood (PMID 17941040)
- dehydroacetic acid affects vitamin K metabolic process, in Liver, Cell Line (PMID 36403723)
- [dehydroacetic acid affects vitamin K metabolic process] which results in decreased abundance of and results in decreased secretion of Vitamin K, in Liver, Cell Line (PMID 36403723)
- VKORC1L1 protein inhibits the reaction [[dehydroacetic acid affects vitamin K metabolic process] which results in decreased secretion of Vitamin K], in Liver, Cell Line (PMID 36403723)
- VKORC1 protein inhibits the reaction [[dehydroacetic acid affects vitamin K metabolic process] which results in decreased secretion of Vitamin K], in Liver, Cell Line (PMID 36403723)
